danggui buxue decoction
Rattus norvegicus, Comparative Toxicogenomics Database, MeSH C477279

Interactions in context:
- danggui buxue decoction inhibits the reaction [Carbon Tetrachloride results in decreased expression of ALB protein] (PMID 18418968)
- danggui buxue decoction inhibits the reaction [Streptozocin results in increased expression of TGFB1 mRNA] (PMID 16523407)
